A compound

Properties:
  Formula: C12H11Cl2NO4
  Exact mass: 303.0065
  Mol weight: 304.12

Name of this compound: M1
KEGG compound C14206
Also called: 2-(((3,5-Dichlorophenyl)carbamoyl)oxy)-2-methyl-3-butenoic acid

Cross-references:
  CAS: 119209-27-7
  PubChem: 7847016
  ChEBI: 34826
  J-GLOBAL: J592.613K
